Variant: ATP11A mutation
KEGG variant 23250v1, Homo sapiens
Type: Loss of function
Gene: ATP11A  ATPase phospholipid transporting 11A

[Variations]
- mutations; OmimVar: 605868

[Networks]
- Efferocytosis (nt06535)

[Diseases]
- Deafness, autosomal dominant (H00604)
- Hypomyelinating leukodystrophy (H00679)
- Auditory neuropathy (H02339)

[References]
- Segawa K et al. A sublethal ATP11A mutation associated with neurological deterioration causes aberrant phosphatidylcholine flipping in plasma membranes. J Clin Invest 131:148005 (2021) doi:10.1172/JCI148005
